Organism: Homo sapiens

Steps:

Step 1. L-phenylalanine + tetrahydrobiopterin + oxygen → L-tyrosine + 4alpha-hydroxy-tetrahydrobiopterin
Reaction: O2 + tetrahydrobiopterin + phe -> 4alpha-hydroxy-tetrahydrobiopterin + tyr
Compartment: cytosol
Catalysed by: PAH | PAH with cofactor tetrahydrobiopterin; activated by phe (EC 1.14.16.1)
Phenylalanine hydroxylase catalyzes the oxidation of phenylalanine to tyrosine. A deficiency of phenylalanine hydroxylase in humans causes the majority of cases of the inherited metabolic disorder phenylketonuria (PMID 9637722). Regulation by substrate L-phenylalanine (an allosteric activator), electron donor tetrahydrobiopterin (a negative effector), and serine phosphorylation, has been studied for the tetrameric, recombinant human enzyme expressed in Escherichia coli (PMID 12603331). The catalytic mechanism of the human enzyme has also been studied (PMID 15917086).
Where:
  tetrahydrobiopterin: any of L-erythro-5,6,7,8-tetrahydrobiopterin
  4alpha-hydroxy-tetrahydrobiopterin = 4a-hydroxy-L-erythro-5,6,7,8-tetrahydrobiopterin
  PAH (as a complex) = complex of 4 PAH
References, PMID: 3298976

Genes (1): PAH

Pathway: tyrosine biosynthesis IV
HumanCyc (Pathway Commons 12) PWY-6134

In humans, phe is an indispensable dietary amino acid, which may either be used for protein synthesis or converted to the amino acid tyr, the precursor for catecholamine and thyroid hormone synthesis. tyr is not considered an indispensable component of diet, despite being an essential component of body proteins, because it can be synthesized from phe (PMID 4265522, 1093910). cplx-7067 (EC 1.14.16.1) is responsible for the irreversible oxidation of the essential amino acid phe to tyr. The enzyme is found mostly in the liver (PMID 4004813) and in the kidney (PMID 10655515), and its subcellular location is the cytoplasm. The enzyme, whose active form is tetrameric, requires the binding of L-phenylalanine to the regulatory domain in order to promote phosphorylation of Ser16, followed by a conformational change, which allows the formation of active tetramers from inactive precursor dimers. Once the active tetrameric form of the enzyme has been produced, phe and the cofactor tetrahydrobiopterin can bind to the active site domain initiating catalysis. In addition, cplx-7067 is tightly coupled to cplx-7068 (EC 4.2.1.96), the key enzyme that is responsible for the recycling of the cofactor tetrahydrobiopterin. It has been shown that cplx-7068 increases the rate of cplx-7067 7-fold, and converts the product cpd-5881 to 7,8-dihydrobiopterin by dehydration, which is further reduced to tetrahydrobiopterin in the presence of NADH by cplx-7069 (EC 1.6.99.7).
References, PMID: 4265522